Pathway: CDP-diacylglycerol biosynthesis
Organism: Mycobacterium leprae (strain Br4923)

Class: Phospholipid metabolism

Sub-pathway: CDP-diacylglycerol from sn-glycerol 3-phosphate
Step 1 of 3: Glycerol-3-phosphate acyltransferase, gene plsB (MLBr01246), UniProt B8ZRA3, EC 2.3.1.15
  sn-glycerol 3-phosphate + an acyl-CoA = a 1-acyl-sn-glycero-3-phosphate + CoA [RHEA:15325]
  Location: Cell membrane; Peripheral membrane protein; Cytoplasmic side
  Evidence for the pathway: by sequence model
